Automatic matches of the figure's words to Mus musculus gene names (unchecked): oh, Hc, Hk2

Caption: UA-induced and oxidative stress-mediated biphasic response in breast cancer cells. At lower concentrations (5 and 10 µM), UA promoted p21-mediated cell cycle arrest and stress-induced premature senescence (SIPS), whereas 20 µM UA caused AKT-mediated changes in glycolytic pathway leading to energy stress, cytotoxic autophagy and apoptosis in breast cancer cells. UA-induced apoptosis was accompanied by increased nitric oxide levels, pATM and pAMPK signals, decreased mitochondrial membrane potential and pERK1/2 signals
Paper: Ursolic acid-mediated changes in glycolytic pathway promote cytotoxic autophagy and apoptosis in phenotypically different breast cancer cells. Anna Lewinska, et al. Apoptosis. 2017;22(6):800-815. PMC5401707, F9
Pathway figure: UA-induced and oxidative stress-mediated biphasic response in breast cancer cells
